Mdga2, Ntrk2 mouse PMID:40168357
GO-CAM causal activity model. Organism: Mus musculus.

Activities:
1. activity of Mdga2 [mutant phenotype: PMID 40168357]
   is causally upstream of or within excitatory chemical synaptic transmission [mutant phenotype: PMID 40168357]
2. activity of Mdga2 [mutant phenotype: PMID 40168357]
   is causally upstream of or within behavior [mutant phenotype: PMID 40168357]
3. activity of Mdga2 [mutant phenotype: PMID 40168357]
   is causally upstream of or within brain-derived neurotrophic factor receptor signaling pathway [mutant phenotype: PMID 40168357]
4. activity of Mdga2 [mutant phenotype: PMID 40168357]
   is causally upstream of or within social behavior [mutant phenotype: PMID 40168357]
5. protein binding, enabled by Mdga2 [physical interaction: PMID 40168357]
6. protein binding, enabled by Ntrk2 [physical interaction: PMID 40168357]

Gene products: Mdga2, Ntrk2